MNXR99202: Fatty-acid--CoA ligase (isovalerate transport via vectoral Co-A coupling)

Reaction: PMF (MNXM01) [side 1] + 3-Methylbutanoic acid (MNXM1137663) [side 1] + ATP (MNXM3) [side 2] + CoA (MNXM727276) [side 2] = PMF (MNXM01) [side 2] + diphosphate (MNXM11) [side 2] + 3-methylbutanoyl-CoA (MNXM1363975) [side 2] + AMP (MNXM728294) [side 2]
Not balanced or not checked. Transport between compartments.
Compounds:
- PMF (MNXM01; mnx:PMF), H, charge 1, SMILES [H+]
- 3-Methylbutanoic acid (MNXM1137663; biggM:3mb)
- ATP (MNXM3; chebi:30616), C10H12N5O13P3, charge -4, SMILES NC1=NC=NC2=C1N=CN2[C@@H]1O[C@H](COP(=O)([O-])OP(=O)([O-])OP(=O)([O-])[O-])[C@@H](O)[C@H]1O
- CoA (MNXM727276; chebi:57287), C21H32N7O16P3S, charge -4, SMILES CC(C)(COP(=O)([O-])OP(=O)([O-])OC[C@H]1O[C@@H](N2C=NC3=C2N=CN=C3N)[C@H](O)[C@@H]1OP(=O)([O-])[O-])[C@@H](O)C(=O)NCCC(=O)NCCS
- diphosphate (MNXM11; chebi:33019), HO7P2, charge -3, SMILES [H]OP(=O)([O-])OP(=O)([O-])[O-]
- 3-methylbutanoyl-CoA (MNXM1363975; chebi:57345), C26H40N7O17P3S, charge -4, SMILES CC(C)CC(=O)SCCNC(=O)CCNC(=O)[C@H](O)C(C)(C)COP(=O)([O-])OP(=O)([O-])OC[C@H]1O[C@@H](N2C=NC3=C2N=CN=C3N)[C@H](O)[C@@H]1OP(=O)([O-])[O-]
- AMP (MNXM728294; chebi:456215), C10H12N5O7P, charge -2, SMILES NC1=NC=NC2=C1N=CN2[C@@H]1O[C@H](COP(=O)([O-])[O-])[C@@H](O)[C@H]1O

The same reaction in each source database:
- BiGG FACOAL50It2pp (Fatty-acid--CoA ligase (isovalerate transport via vectoral Co-A coupling)): AMP C10H12N5O7P [cytosol] + H+ [cytosol] + Diphosphate [cytosol] + Isovaleryl-CoA [cytosol] = ATP C10H12N5O13P3 [cytosol] + Coenzyme A [cytosol] + H+ [periplasm] + 3-Methylbutanoic acid [periplasm]
